Reaction: Penicilloic acid = a penicillin + H2O
Not balanced or not checked.
Compounds:
- Penicilloic acid (MNXM727601; biggM:pencilca)
- a penicillin (MNXM96383; chebi:51356), C9H10N2O4S*, charge -1, SMILES [*]C(=O)N[C@@H]1C(=O)N2[C@@H]1SC(C)(C)[C@@H]2C(=O)[O-]
- H2O (WATER; mnx:WATER), H2O, charge 0, SMILES [H]O[H]

The same reaction in each source database:
- BiGG: H+ + Penicilloic acid C9H12N2O5S = H2O H2O + Penicillin C9H11N2O4S

Names: Beta lactamase; beta-lactamase
EC numbers: 3.5.2.6 (beta-lactamase)
Source identifiers: BiGG BLACT
MetaNetX MNXR153106
